Heme O biosynthesis in Gluconobacter oxydans (strain 621H) (Gluconobacter suboxydans)

Class: Porphyrin-containing compound metabolism

Sub-pathway: heme O from protoheme
Step 1 of 1: Protoheme IX farnesyltransferase, gene ctaB (GOX1864), UniProt Q5FPU4, EC 2.5.1.141
  heme b + (2E,6E)-farnesyl diphosphate + H2O = Fe(II)-heme o + diphosphate [RHEA:28070]
  Location: Cell inner membrane; Multi-pass membrane protein
  Function: Converts heme B (protoheme IX) to heme O by substitution of the vinyl group on carbon 2 of heme B porphyrin ring with a hydroxyethyl farnesyl side group.
  Evidence for the pathway: by sequence model
